Creation of classical C3 convertase

Organism: Gallus gallus
Source: Reactome R-GGA-2132263; GO: complement activation (GO:0006956)

Parent pathway: Complement Cascade
Sub-pathways:
- Lectin-mediated initiation of complement cascade
- Classical antibody-mediated complement activation

The components of the classical and lectin pathways have been found in chickens (Barta O & Hubbert NL 1978; Lynch et al 2005). Complement activation results in the proteolytic cleavage of C3 to C3b and C3a, a reaction that is mediated by the C3 convertase. C3 convertase cleaves C3 component to generate a large amount of C3b, that binds to the target surface. The other cleavage product, anaphylatoxin C3a, initiates an inflammatory response. In mammals, in the classical and lectin-mediated pathways the C3 convertase is formed from the surface-bound C4b complexed with C2b (C4b:C2b). In the alternative pathway, factor B serves as the catalytic subunit of C3 convertase. In mammals, factor B and C2 share extensive amino acid homology; they have the same exon and intron organization and are located in tandem on the same chromosome within the mammalian MHC class III region (Carroll MC et al. 1984; Campbell RD & Bentley DR 1986; Cross SJ & Thomson W 1990; Salter-Cid L & Flajnik MF 1995; Nonaka M & Kimura A 2006). For these reasons, the two proteins are thought to have originated by gene duplication from an ancestral molecule. It remains unclear in which animal phyla the duplication event took place.
Chicken factor B-like protease (factor B) was found to be equally related to mammalian complement components B and C2A (Kjalke M. et al. 1993). In addition, a homologue for C2 was not found in chickens and factor B seemed to participate in both classical and alternative pathways of complement activation (Barta O & Hubbert NL 1978; Kjalke M. et al. 1993). It was assumed that the role of C2 may be fulfilled by the chicken factor B-like protease, an evolutionary remnant of a common C2/factor B ancestor (Kjalke M. et al. 1993).
PMID: 16517736, 697137, 15814730, 8409391, 1971758, 16896831, 20720586, 6559257, 3101701, 8519422

Steps in order:

(1) Proteolytic cleavage of complement factor C4
C4 is cleaved by activated protease C1s in the classical pathway or MASPs in the lectin-mediated pathway producing two fragments C4a and C4b. The larger fragment C4b binds covalently to the target surface due to a highly reactive thioester bond which becomes exposed upon cleavage. Chicken C4 shares 37% amino acid sequence identity with its human counterpart. Correlation between chicken MBL concentration and C4 deposition was observed in chicken sera [Norup LR and Juul-Madsen HR 2007].
The exact cleavage site in chicken C4 is unknown.
Reaction: complement factor C4 → C4a + C4b
Compartment: extracellular region
Catalyst: C4:factor B activator [plasma membrane], serine-type endopeptidase activity (active unit: IgM:Antigen:activated C1qrs, surface-bound lectin:Ca2+:activated MASPs) (EC 3.4.21.-)
Where:
  complement factor C4 = any of complement C4-1, complement C4-2
  C4a = any of C4-1 derived C4a, C4-2 derived C4a
  C4b = any of C4-1 derived C4b, C4-2 derived C4b
  C4:factor B activator = any of IgM:Antigen:activated C1qrs, surface-bound lectin:Ca2+:activated MASPs
  IgM:Antigen:activated C1qrs = complex of Antigen, C1q:activated C1r:activated C1s, IgM pentamer
  C1q:activated C1r:activated C1s = complex of pro-C1s:C1r:C1r:pro-C1s, 6 Ca2+, C1Q molecule
  pro-C1s:C1r:C1r:pro-C1s = complex of 2 pro-C1s (RCJMB04_11h6), 2 processed C1r
  processed C1r = complex of C-terminal C1r, N-terminal C1r
  C1Q molecule = complex of 6 C1Q subunit
  C1Q subunit = complex of C1QB(1-248), C1QC(1-247), C1QA(18-243)
  IgM pentamer = complex of 5 IgM, IGJ
  IgM = complex of 2 Ig heavy chain, 2 Immunoglobulin Lambda
  Ig heavy chain = complex of VH1, Ig mu chain C region (Unknown)
  Immunoglobulin Lambda = complex of Ig lambda chain C region (Unknown), Ig lambda chain V-1 region (Unknown)
  surface-bound lectin:Ca2+:activated MASPs = any of surface-bound MBL:Ca2+:activated MASP, surface-bound ficolin:Ca2+:activated MASP
  surface-bound MBL:Ca2+:activated MASP = complex of MBL triple helix, 2 Ca2+, activated MASP2/3, MAp19, Cell-surface carbohydrates
  MBL triple helix = complex of 3 MBL subunit
  MBL subunit = complex of 3 MBL
  activated MASP2/3, MAp19 = any of activated MASP2 dimer, activated MASP3 dimer, activated MAp19 dimer
  activated MASP2 dimer = complex of 2 activated MASP2 (Unknown)
  activated MASP3 dimer = complex of 2 activated MASP3 (MASP1)
  activated MAp19 dimer = complex of 2 activated MAp19 (MASP2)
  surface-bound ficolin:Ca2+:activated MASP = complex of Ficolin tetramer, 2 Ca2+, activated MASP2/3, MAp19, Cell-surface carbohydrates
  Ficolin tetramer = complex of 4 Ficolin subunit
  Ficolin subunit = complex of 3 Ficolin (Unknown)
PMID: 17954581
Follows, from another pathway: MASPs activation (in Lectin-mediated initiation of complement cascade); C1r activates C1s component within C1 complement complex (in Classical antibody-mediated complement activation)
Next: step 2
Leads on, in another pathway, to: Hydrolysis of C4b (in Regulation of complement cascades)

(2) C4b binds to target cell surface
Cleavage of C4 exposes an active thioester bond on the large fragment C4b that allows it to bind covalently to hydroxyl or amino groups on target surfaces. This binding is regulated by the hydrolysis reaction that irreversibly inactivates C4b [Law SK and Dodds AW 1997; Dodds AW et al 1996]. Surface-bound C4b forms the basis for the formation of C3/C5 convertases.
This event was inferred from the curated human reaction.
Reaction: C4b [extracellular region] + Cell-surface carbohydrates [plasma membrane] → cell surface bound C4b [plasma membrane]
Where:
  cell surface bound C4b = complex of C4b, Cell-surface carbohydrates
PMID: 17954581
Next: step 3

(3) Formation of C4b:factor B complex
Mammalian C2 binds to surface-bound C4b to form the C4b:C2 complex, which is subsequently cleaved by C1s or MASPs to form the classical C3 convertase - C4b:C2b (Laich A & Sim RB 2001; Wallis R et al 2007).
The chicken event was inferred from the curated human reaction. A homologue for C2 was not found in chickens (Barta O & Hubbert NL 1978). It was assumed that the role of C2 may be fulfilled by the chicken complement factor B-like protease (factor B), an evolutionary remnant of a common C2/factor B ancestor (Kjalke M et al. 1993; Salter-Cid L & Flajnik MF 1995). Chicken factor B-like protease (factor B) is a glycoprotein of 95 kDa. Activation of chicken serum complement with inulin cleaved factor B into an N-terminal Ba fragment of 37 kDa and a C-terminal Bb fragment of 60 kDa (Kjalke M et al. 1993). The whole protein and the two fragments were purified by affinity chromatography using mAb to chicken Ba or Bb followed by ion exchange chromatography (Kjalke M et al. 1993). Amino acid sequencing showed that the chicken factor B was cleaved at a site homologous to that cleaved in mammalian complement components B and C2 on activation. Limited tryptic digestion of the B-like protease generated fragments similar to Ba and Bb (Kjalke M et al. 1993). Comparison of chicken Ba to human and mouse C2b and Ba showed 42 to 45% sequence identity with respect to C2b fragments, and 46 to 49% sequence identity with respect to Ba fragments (Kjalke M et al. 1993). Thus, chicken factor B-like protease seemed to be equally related to mammalian complement components B and C2, and the B-like protease is thought to represent the present-day descendant of a common ancestral protein for mammalian B and C2 (Kjalke M et al. 1993).
Reaction: cell surface bound C4b [plasma membrane] + CFBL (Unknown) [extracellular region] → C4b:factor B [plasma membrane]
Positive regulators: Mg2+ [extracellular region]
Where:
  C4b:factor B = complex of cell surface bound C4b, CFBL (Unknown)
PMID: 17204478, 697137, 8409391, 11341920, 8519422
Next: step 4

(4) Cleavage of factor B to form classical C3 convertase
In mammals, C2 binds to surface-bound C4b to form the C4b:C2 complex, which makes C2 susceptible to cleavage by C1s or MASPs. C1s or MASPs cleaves C2 producing the C4b:C2b complex with the active serine protease component C2b. C4b:C2b remains on the target surface as a C3 convertase of the classical and lectin-mediated pathways (Laich A and Sim RB 2001; Wallis R et al 2007).
A homologue for C2 was not found in chickens (Barta O & Hubbert NL 1978). It was assumed that the role of C2 may be fulfilled by the chicken complement factor B-like protease (factor B), an evolutionary remnant of a common C2/factor B ancestor (Kjalke M et al. 1993; Salter-Cid L & Flajnik MF 1995). Chicken factor B-like protease (factor B) is a glycoprotein of 95 kDa. Activation of chicken serum complement with inulin cleaved factor B into an N-terminal Ba fragment of 37 kDa and a C-terminal Bb fragment of 60 kDa (Kjalke M et al. 1993). The whole protein and the two fragments were purified by affinity chromatography using mAb to chicken Ba or Bb followed by ion exchange chromatography (Kjalke M et al. 1993). Amino acid sequencing showed that the chicken factor B was cleaved at a site homologous to that cleaved in mammalian complement components B and C2 on activation. Limited tryptic digestion of the B-like protease generated fragments similar to Ba and Bb (Kjalke M et al. 1993). Comparison of chicken Ba to human and mouse C2b and Ba showed 42 to 45% sequence identity with respect to C2b fragments, and 46 to 49% sequence identity with respect to Ba fragments (Kjalke M et al. 1993). Thus, chicken factor B-like protease seemed to be equally related to mammalian complement components B and C2, and the B-like protease is thought to represent the present-day descendant of a common ancestral protein for mammalian B and C2 (Kjalke M et al. 1993).
Reaction: C4b:factor B → C4b:factor Bb
Compartment: plasma membrane
Catalyst: C4:factor B activator, serine-type endopeptidase activity (active unit: IgM:Antigen:activated C1qrs, surface-bound lectin:Ca2+:activated MASPs) (EC 3.4.21.-)
Where:
  C4b:factor Bb = complex of cell surface bound C4b, factor Bb (Unknown)
PMID: 17204478, 697137, 8409391, 11341920, 8519422
Follows, from another pathway: MASPs activation (in Lectin-mediated initiation of complement cascade); C1r activates C1s component within C1 complement complex (in Classical antibody-mediated complement activation)
Leads on, in another pathway, to: CREM (CREMP) binds to surface-bound C3b or C4b (in Regulation of complement cascades); Formation of classical C5 convertase (in Complement Cascade); Cleavage of C3 by fluid-phase C3i:factor B (in Complement Cascade); CREG(CR1L) binds to surface-bound C3 convertases (in Regulation of complement cascades); Cleavage of C3 by surface-bound C3 convertases (in Complement Cascade)

Participating genes (sub-pathways included) (13): C1QA, C1QB, C1QC, C1R, C4, C4-2, IGJ, MASP1, MASP2, MBL, RCJMB04_11h6, Unknown, VH1